diethylstilbestrol monophosphate
Homo sapiens, Comparative Toxicogenomics Database, MeSH C048587

Diethylstilbestrol monophosphate results in increased expression of protein:
- AFP (PMID 2442958)
